Respiration (pathway)

ModelSEED model template for Gram-negative bacteria, version 7. Each reaction is followed by the functional roles that bring it into a model.

O2 + 4 H+ + 4 Cytochrome c2+ => 2 H2O + 4 Cytochrome c3+ (rxn00058; conditional)
Citrate => Isocitrate (rxn00973; conditional)
NADP + H+ + Reducedferredoxin => NADPH + Oxidizedferredoxin (rxn05937; conditional)
NADP + Protein dithiol <=> NADPH + H+ + Protein disulfide (rxn06526; conditional)
  requires: Cytochrome c-type biogenesis protein DsbD, protein-disulfide reductase (EC 1.8.1.8)
NADH + H+ + d-biotin d-sulfoxide => H2O + NAD + BIOT (rxn08178; conditional)
  requires: Biotin sulfoxide reductase (EC 1.-.-.-) OR Biotin sulfoxide reductase OR Free methionine-(S)-sulfoxide reductase
NADPH + H+ + Ubiquinone-8 => NADP + Ubiquinol-8 (rxn08977; conditional)
  requires: NAD(P)H-quinone oxidoreductase chain K (EC 1.6.5.2) AND NAD(P)H-quinone oxidoreductase subunit 3 (EC 1.6.5.2) AND NAD(P)H-quinone oxidoreductase chain 5 (EC 1.6.5.2) AND NAD(P)H-quinone oxidoreductase chain J (EC 1.6.5.2) AND NAD(P)H-quinone oxidoreductase chain H (EC 1.6.5.2) AND NAD(P)H-quinone oxidoreductase chain I (EC 1.6.5.2)
0.5 O2 [cytosol] + 6 H+ [cytosol] + 2 Cytochrome c2+ [cytosol] => H2O [cytosol] + 4 H+ [extracellular] + 2 Cytochrome c3+ [cytosol] (rxn10043; conditional)
0.5 O2 [cytosol] + 4 H+ [cytosol] + mql7 [cytosol] => H2O [cytosol] + 4 H+ [extracellular] + Menaquinone 7 [cytosol] (rxn10046; conditional)
  requires: AA3-600 quinol oxidase subunit I AND AA3-600 quinol oxidase subunit IIII AND AA3-600 quinol oxidase subunit II AND AA3-600 quinol oxidase subunit IV
DMSO + Menaquinol 8 <=> H2O + Methyl sulfide + Menaquinone 8 (rxn08354; conditional)
  requires: Anaerobic dimethyl sulfoxide reductase chain C (EC 1.8.99.-) AND Anaerobic dimethyl sulfoxide reductase chain C (EC 1.8.5.3) AND Anaerobic dimethyl sulfoxide reductase chain C (EC 1.8.5.3), anchor subunit AND Anaerobic dimethyl sulfoxide reductase chain B (EC 1.8.99.-) AND Anaerobic dimethyl sulfoxide reductase chain B (EC 1.8.5.3), iron-sulfur binding subunit AND Anaerobic dimethyl sulfoxide reductase chain B (EC 1.8.5.3) AND Anaerobic dimethyl sulfoxide reductase chain A (EC 1.8.99.-) AND Anaerobic dimethyl sulfoxide reductase chain A (EC 1.8.5.3) AND Anaerobic dimethyl sulfoxide reductase chain A (EC 1.8.5.3), molybdopterin-binding domain
NADPH + H+ + Menaquinone 8 => NADP + Menaquinol 8 (rxn08978; conditional)
  requires: NAD(P)H-quinone oxidoreductase chain K (EC 1.6.5.2) AND NAD(P)H-quinone oxidoreductase subunit 3 (EC 1.6.5.2) AND NAD(P)H-quinone oxidoreductase chain 5 (EC 1.6.5.2) AND NAD(P)H-quinone oxidoreductase chain J (EC 1.6.5.2) AND NAD(P)H-quinone oxidoreductase chain H (EC 1.6.5.2) AND NAD(P)H-quinone oxidoreductase chain I (EC 1.6.5.2)
H+ + (CH3)3NO + Menaquinol 8 <=> H2O + (CH3)3N + Menaquinone 8 (rxn09313; conditional)
  requires: Trimethylamine-N-oxide reductase (EC 1.7.2.3), TorA OR Trimethylamine-N-oxide reductase (EC 1.6.6.9), TorA OR Trimethylamine-N-oxide reductase associated c-type cytochrome, TorY OR Trimethylamine-N-oxide reductase associated c-type cytochrome, TorC OR Trimethylamine-N-oxide reductase (EC 1.7.2.3), TorZ
NADH [cytosol] + 3 H+ [cytosol] + Menaquinone 8 [cytosol] => NAD [cytosol] + 2 H+ [extracellular] + Menaquinol 8 [cytosol] (rxn10123; conditional)
  requires: NADH-quinone oxidoreductase subunit 15 (EC 1.6.99.5) AND NADH-quinone oxidoreductase chain F 2 (EC 1.6.99.5) AND NAD(P)H-quinone oxidoreductase chain I (EC 1.6.5.2) AND NAD(P)H-quinone oxidoreductase chain K (EC 1.6.5.2) AND NAD(P)H-quinone oxidoreductase chain 5 (EC 1.6.5.2) AND NAD(P)H-quinone oxidoreductase chain J (EC 1.6.5.2) AND NAD(P)H-quinone oxidoreductase subunit 3 (EC 1.6.5.2) AND NAD(P)H-quinone oxidoreductase chain H (EC 1.6.5.2) AND NADH oxidase (EC 1.6.99.3)
DMSO + 2-Demethylmenaquinol 8 <=> H2O + Methyl sulfide + 2-Demethylmenaquinone 8 (rxn08356; conditional)
  requires: Anaerobic dimethyl sulfoxide reductase chain C (EC 1.8.99.-) AND Anaerobic dimethyl sulfoxide reductase chain C (EC 1.8.5.3) AND Anaerobic dimethyl sulfoxide reductase chain C (EC 1.8.5.3), anchor subunit AND Anaerobic dimethyl sulfoxide reductase chain B (EC 1.8.99.-) AND Anaerobic dimethyl sulfoxide reductase chain B (EC 1.8.5.3), iron-sulfur binding subunit AND Anaerobic dimethyl sulfoxide reductase chain B (EC 1.8.5.3) AND Anaerobic dimethyl sulfoxide reductase chain A (EC 1.8.99.-) AND Anaerobic dimethyl sulfoxide reductase chain A (EC 1.8.5.3) AND Anaerobic dimethyl sulfoxide reductase chain A (EC 1.8.5.3), molybdopterin-binding domain
NADPH + H+ + 2-Demethylmenaquinone 8 => NADP + 2-Demethylmenaquinol 8 (rxn08979; conditional)
  requires: NAD(P)H-quinone oxidoreductase chain K (EC 1.6.5.2) AND NAD(P)H-quinone oxidoreductase subunit 3 (EC 1.6.5.2) AND NAD(P)H-quinone oxidoreductase chain 5 (EC 1.6.5.2) AND NAD(P)H-quinone oxidoreductase chain J (EC 1.6.5.2) AND NAD(P)H-quinone oxidoreductase chain H (EC 1.6.5.2) AND NAD(P)H-quinone oxidoreductase chain I (EC 1.6.5.2)
H+ + (CH3)3NO + 2-Demethylmenaquinol 8 <=> H2O + (CH3)3N + 2-Demethylmenaquinone 8 (rxn09315; conditional)
  requires: Anaerobic dimethyl sulfoxide reductase chain C (EC 1.8.99.-) AND Anaerobic dimethyl sulfoxide reductase chain C (EC 1.8.5.3) AND Anaerobic dimethyl sulfoxide reductase chain C (EC 1.8.5.3), anchor subunit AND Anaerobic dimethyl sulfoxide reductase chain B (EC 1.8.99.-) AND Anaerobic dimethyl sulfoxide reductase chain B (EC 1.8.5.3), iron-sulfur binding subunit AND Anaerobic dimethyl sulfoxide reductase chain B (EC 1.8.5.3) AND Anaerobic dimethyl sulfoxide reductase chain A (EC 1.8.99.-) AND Anaerobic dimethyl sulfoxide reductase chain A (EC 1.8.5.3) AND Anaerobic dimethyl sulfoxide reductase chain A (EC 1.8.5.3), molybdopterin-binding domain
NADH [cytosol] + 3.8 H+ [cytosol] + 2-Demethylmenaquinone 8 [cytosol] <=> NAD [cytosol] + 2.8 H+ [extracellular] + 2-Demethylmenaquinol 8 [cytosol] (rxn10124; conditional)
  requires: NADH-quinone oxidoreductase subunit 15 (EC 1.6.99.5) AND NADH-quinone oxidoreductase chain F 2 (EC 1.6.99.5) AND NAD(P)H-quinone oxidoreductase chain I (EC 1.6.5.2) AND NAD(P)H-quinone oxidoreductase chain K (EC 1.6.5.2) AND NAD(P)H-quinone oxidoreductase chain 5 (EC 1.6.5.2) AND NAD(P)H-quinone oxidoreductase chain J (EC 1.6.5.2) AND NAD(P)H-quinone oxidoreductase subunit 3 (EC 1.6.5.2) AND NAD(P)H-quinone oxidoreductase chain H (EC 1.6.5.2) AND NADH oxidase (EC 1.6.99.3)